Measured equilibrium constants and enthalpies of enzyme-catalysed reactions
2,5-dihydro-5-oxofuran-2-acetate(aq) = cis-cis-hexadienedioate(aq)
  Sistrom W.R.; Stanier R.Y.; J. Biol. Chem.; 210 821 (1954). Method: spectrophotometry. Buffer: glycine Tris histidine succinate.
  - K' 0.078, T 303.15 K, pH 8, rating B
  - K' 0.29, T 303.15 K, pH 9, rating B
  - K' 0.041, T 303.15 K, pH 7.5, rating B
  - K' 0.011, T 303.15 K, pH 6.5, rating B
  - K' 0.01, T 303.15 K, pH 6, rating B

Thermodynamics of the reactions of muconate cycloisomerase (EC 5.5.1.1), NIST TECRDB.